# Chloroprene
KEGG compound C19208
Also called: 2-Chloro-1,3-butadiene

Properties
  Formula: C4H5Cl
  Exact mass: 88.0080
  Mol weight: 88.53

Cross-references
  CAS: 126-99-8
  PubChem: 124489880
  ChEBI: 39481
